Reaction: Glycerone phosphate <-> Phosphate + Methylglyoxal (SABIO-RK)

Escherichia coli: methylglyoxal synthase (EC 4.2.3.3).
  - Glycerone phosphate => Phosphate + Methylglyoxal; rate law Michaelis-Menten; recombinant; pH 7, 30 °C; Km(Glycerone phosphate) 0.0002 ± 3e-05 M, concentration(Glycerone phosphate) 0 to 0.0012 M, kcat/Km(Glycerone phosphate) 1.1e+06 M^-1 s^-1, kcat 220 ± 10 s^-1
  - Glycerone phosphate => Methylglyoxal + Phosphate; rate law Hill Cooperativity; recombinant; pH 7, 30 °C; Hill constant(Glycerone phosphate) 0.00023 ± 0.00016 M, Hill coefficient(Glycerone phosphate) 3.47 ± 0.61, concentration(Glycerone phosphate) 0 to 0.0012 M, concentration(Phosphate) 0.0003 M, kcat 203 ± 39 s^-1
  - Glycerone phosphate => Methylglyoxal + Phosphate; rate law Hill Cooperativity; recombinant; pH 7, 30 °C; concentration(Glycerone phosphate) 0 to 0.0012 M, Hill coefficient(Glycerone phosphate) 2.2, concentration(Phosphate) 0.0002 M
  - Glycerone phosphate => Methylglyoxal + Phosphate; rate law Competitive inhibition; recombinant; pH 7, 30 °C; unknown 15.7 ± 6.4, concentration(Glycerone phosphate) 0.00041 M, kcat 600 ± 98 s^-1, unknown 3.8 ± 0.9, concentration(2-Phosphoglycolate) 0 to 5e-05 M, Ki(2-Phosphoglycolate) 5.6e-06 ± 1.4e-06 M, Kd(Glycerone phosphate) 0.00053 ± 0.00012 M, concentration(Phosphate) 0.0003 M
Escherichia coli: methylglyoxal synthase (EC 4.2.3.3), mgsA (P0A731). Source: Mechanistic implications of methylglyoxal synthase complexed with phosphoglycolohydroxamic acid as observed by X-ray crystallography and NMR spectroscopy (PMID 11389594).
  - Glycerone phosphate => Methylglyoxal + Phosphate; inhibited by Phosphoglycolohydroxamate; rate law Competitive inhibition (tight-binding); recombinant; pH 7, 30 °C; concentration(Phosphoglycolohydroxamate) 0 to 1e-07 M, concentration(unknown compound) 2.6e-08 M, Ki(Phosphoglycolohydroxamate) 3.9e-08 ± 3e-09 M, concentration(Glycerone phosphate) 0.0005 M
  - Glycerone phosphate => Methylglyoxal + Phosphate; inhibited by Phosphoglycolohydroxamate; rate law Inhibition; recombinant; pH 7, 30 °C; Ki(Phosphoglycolohydroxamate) 1.2e-08 M, concentration(Glycerone phosphate) 0.0005 M, concentration(Phosphoglycolohydroxamate) 0 to 1e-07 M, concentration(unknown compound) 2.6e-08 M
  - Glycerone phosphate => Methylglyoxal + Phosphate; inhibited by Phosphoglycolohydroxamate; rate law Inhibition; recombinant; pH 7, 30 °C; Ki(Phosphoglycolohydroxamate) 5e-09 M, concentration(Glycerone phosphate) 0.0005 M, concentration(Phosphoglycolohydroxamate) 2e-07 M, concentration(unknown compound) 2.6e-08 M
  - Glycerone phosphate => Methylglyoxal + Phosphate; inhibited by Phosphoglycolohydroxamate; rate law Inhibition; recombinant; pH 7, 30 °C; concentration(Phosphoglycolohydroxamate) 0 to 1e-06 M, Ki(Phosphoglycolohydroxamate) 3.6e-08 ± 2e-09 M, concentration(Glycerone phosphate) 0.0005 M, concentration(Phosphate) 0.0003 M, Kd(Phosphoglycolohydroxamate) 0.0007 M, Keq 3000 ± 300, Hill coefficient(Phosphoglycolohydroxamate) 6
Escherichia coli: methylglyoxal synthase (EC 4.2.3.3), mgsA (P0A731). Source: Mutagenic studies on histidine 98 of methylglyoxal synthase: effects on mechanism and conformational change (PMID 15049687).
  - Glycerone phosphate => Phosphate + Methylglyoxal
  - Glycerone phosphate => Methylglyoxal + Phosphate; inhibited by 2-Phosphoglycolate
  - Glycerone phosphate => Methylglyoxal + Phosphate; activated by 2-Phosphoglycolate
  - Glycerone phosphate => Phosphate + Methylglyoxal; rate law Michaelis-Menten; recombinant; pH 6, 25 °C; concentration(Glycerone phosphate) 0.0007 M, kcat/Km(Glycerone phosphate) 2.89e+05 M^-1 s^-1, kcat 179 ± 18 s^-1, Km(Glycerone phosphate) 0.00062 ± 0.00015 M
Escherichia coli: methylglyoxal synthase (EC 4.2.3.3), mgsA (P0A731). Source: The purification and properties of Escherichia coli methylglyoxal synthase (PMID 4563643).
  - Glycerone phosphate => Phosphate + Methylglyoxal; rate law Michaelis-Menten; pH 7, 30 °C; specific enz. activity 0.008833 mol s^-1 g^-1, concentration(Glycerone phosphate) 0 to 0.002 M, Km(Glycerone phosphate) 0.00047 M
  - Glycerone phosphate => Methylglyoxal + Phosphate; inhibited by Diphosphate; rate law Competitive inhibition; pH 7, 30 °C; concentration(Diphosphate) 0 to 0.001 M, specific enz. activity 0.004383 mol s^-1 g^-1, Ki(Diphosphate) 9.5e-05 M, concentration(Glycerone phosphate) 0.000775 M
Escherichia coli: methylglyoxal synthase (EC 4.2.3.3), mgsA (P0A731). Source: Identification of catalytic bases in the active site of Escherichia coli methylglyoxal synthase: cloning, expression, and functional characterization of conserved aspartic acid residues (PMID 9665712).
  - Glycerone phosphate => Phosphate + Methylglyoxal
  - Glycerone phosphate => Methylglyoxal + Phosphate; inhibited by 2-Phosphoglycolate; rate law Competitive inhibition; recombinant; pH 7, 30 °C; Ki(2-Phosphoglycolate) 2e-06 ± 4e-07 M, kcat 324 ± 31 s^-1, concentration(Glycerone phosphate) 7.5e-05 to 0.0006 M, concentration(2-Phosphoglycolate) 0 to 1e-05 M, Km(Glycerone phosphate) 0.00016 ± 4e-05 M